microRNA: hsa-miR-34a-5p
Species: Rattus norvegicus
Database: miRTarBase
Content: experimentally tested microRNA to target interactions; genes are those of the organism named

Repressed targets with strong evidence (3):
- E2f3 (E2F transcription factor 3): immunohistochemistry, Microarray, qRT-PCR, Western blot; PMID 19167416
- Mycn (MYCN proto-oncogene, bHLH transcription factor): immunohistochemistry, Microarray, qRT-PCR, Western blot; PMID 19167416
- Sirt1 (sirtuin 1): immunohistochemistry, Microarray, qRT-PCR, Western blot; PMID 19167416
